Potential Protective Role of GS-441524, a Metabolite of the Prodrug Remdesivir, in Vaccine Breakthrough SARS-CoV-2 Infections
The Potential Protective Role of GS-441524, a Metabolite of the Prodrug Remdesivir, in Vaccine Breakthrough SARS-CoV-2 Infections. JiaYi Zhu, et al. Intensive Care Res. 2022;2(3-4):49-60. PMC9645326, F2

Mechanism of action of GS-441524 and Remdesivir following SARS-CoV-2 infection. The diagram depicts the structures and potential disposition of GS-441524 in SARS-CoV-2 infected cytoplasm of a Type II pneumocyte. Remdesivir is converted into GS-441524 extracellularly and into NTP intracellularly, while the only major metabolic pathway of GS-441524 is its conversion into NTP in cells. The bioactivation of Remdesivir involves liver-specific enzymes Carboxylesterase 1 (CES1), Cathepsin A (CTSA), and Histidine Triad Nucleotide Binding Protein 1 (HINT1). NTP disrupts RdRp activities, inhibits viral replication, and prevents the translation and assembly of viral proteins (e.g., Spike protein, Envelope protein, Membrane protein) to ultimately minimize further damages of the human body from the amplifying SARS-CoV-2 virus. Recreated from “Remdesivir: Potential Repurposed Drug Candidate for COVID-19”, by BioRender.com (2021). Retrieved from https://app.biorender.com/biorender-templates

Automatic matches of the figure's words to Homo sapiens gene names (unchecked): CTSA, ALB, ACE2
